Relations between molecules in a Homo sapiens pathway from INOH.
Pathway Commons derived these pairs by rule from the database's reactions. Any PMIDs belong to those reactions, and may not test the pair. Where INOH names a whole class, such as kinases, every member is listed, tested or not.

Found in complexes with one another: FZD1, LRP5, WNT1 [PMID 14734786].
Found in complexes with one another: FZD10, LRP5, WNT10A [PMID 14734786].
Found in complexes with one another: FZD2, LRP5, WNT10B [PMID 14734786].
Found in complexes with one another: FZD3, LRP5, WNT11 [PMID 14734786].
Found in complexes with one another: FZD4, LRP5, WNT16 [PMID 14734786, 19837033].
Found in complexes with one another: FZD5, LRP5, WNT2 [PMID 14734786].
Found in complexes with one another: FZD6, LRP5, WNT2B [PMID 14734786].
Found in complexes with one another: FZD7, LRP5, WNT3 [PMID 14734786].
Found in complexes with one another: FZD8, LRP5, WNT3A [PMID 14734786].
Found in complexes with one another: FZD9, LRP5, WNT4 [PMID 14734786].
Found in complexes with one another: FZD1, LRP5, WNT5A [PMID 14734786].
Found in complexes with one another: FZD1, LRP5, WNT5B [PMID 14734786].
Found in complexes with one another: FZD1, LRP5, WNT6 [PMID 14734786].
Found in complexes with one another: FZD1, LRP5, WNT7A [PMID 14734786].
Found in complexes with one another: FZD1, LRP5, WNT7B [PMID 14734786].
Found in complexes with one another: FZD1, LRP5, WNT8A [PMID 14734786].
Found in complexes with one another: FZD1, LRP5, WNT8B [PMID 14734786].
Found in complexes with one another: FZD1, LRP5, WNT9A [PMID 14734786].
Found in complexes with one another: FZD1, LRP5, WNT9B [PMID 14734786].
Found in complexes with one another: FZD1, LRP6, WNT1.
Found in complexes with one another: FZD10, LRP6, WNT10A.
Found in complexes with one another: FZD2, LRP6, WNT10B.
Found in complexes with one another: FZD3, LRP6, WNT11.
Found in complexes with one another: FZD4, LRP6, WNT16.
Found in complexes with one another: FZD5, LRP6, WNT2 [PMID 22473993].
Found in complexes with one another: FZD6, LRP6, WNT2B.
Found in complexes with one another: FZD7, LRP6, WNT3.
Found in complexes with one another: FZD8, LRP6, WNT3A.
Found in complexes with one another: FZD9, LRP6, WNT4.
Found in complexes with one another: FZD10, LRP6, WNT5A [PMID 14734786].
Found in complexes with one another: FZD10, LRP6, WNT5B [PMID 14734786].
Found in complexes with one another: FZD10, LRP6, WNT6 [PMID 14734786].
Found in complexes with one another: FZD10, LRP6, WNT7A [PMID 14734786].
Found in complexes with one another: FZD10, LRP6, WNT7B [PMID 14734786].
Found in complexes with one another: FZD10, LRP6, WNT8A [PMID 14734786].
Found in complexes with one another: FZD10, LRP6, WNT8B [PMID 14734786].
Found in complexes with one another: FZD10, LRP6, WNT9A [PMID 14734786].
Found in complexes with one another: FZD10, LRP6, WNT9B [PMID 14734786].
Found in complexes with one another: FZD1, WNT10A [PMID 14734786].
Found in complexes with one another: FZD1, WNT10B [PMID 14734786].
Found in complexes with one another: FZD1, WNT11 [PMID 14734786].
Found in complexes with one another: FZD1, WNT16 [PMID 14734786].
Found in complexes with one another: FZD1, WNT2 [PMID 14734786].
Found in complexes with one another: FZD1, WNT2B [PMID 14734786].
Found in complexes with one another: FZD1, WNT3 [PMID 14734786].
Found in complexes with one another: FZD1, WNT3A [PMID 14734786].
Found in complexes with one another: FZD1, WNT4 [PMID 14734786].
Found in complexes with one another: FZD10, WNT1 [PMID 14734786].
Found in complexes with one another: FZD10, WNT10B [PMID 14734786].
Found in complexes with one another: FZD10, WNT11 [PMID 14734786].
Found in complexes with one another: FZD10, WNT16 [PMID 14734786].
Found in complexes with one another: FZD10, WNT2 [PMID 14734786].
Found in complexes with one another: FZD10, WNT2B [PMID 14734786].
Found in complexes with one another: FZD10, WNT3 [PMID 14734786].
Found in complexes with one another: FZD10, WNT3A [PMID 14734786].
Found in complexes with one another: FZD10, WNT4 [PMID 14734786].
Found in complexes with one another: FZD2, WNT1 [PMID 14734786].
Found in complexes with one another: FZD2, WNT10A [PMID 14734786].
Found in complexes with one another: FZD2, WNT11 [PMID 14734786].
Found in complexes with one another: FZD2, WNT16 [PMID 14734786].
Found in complexes with one another: FZD2, WNT2 [PMID 14734786].
Found in complexes with one another: FZD2, WNT2B [PMID 14734786].
Found in complexes with one another: FZD2, WNT3 [PMID 14734786].
Found in complexes with one another: FZD2, WNT3A [PMID 14734786].
Found in complexes with one another: FZD2, WNT4 [PMID 14734786].
Found in complexes with one another: FZD2, WNT5A [PMID 14734786].
Found in complexes with one another: FZD2, WNT5B [PMID 14734786].
Found in complexes with one another: FZD2, WNT6 [PMID 14734786].
Found in complexes with one another: FZD2, WNT7A [PMID 14734786].
Found in complexes with one another: FZD2, WNT7B [PMID 14734786].
Found in complexes with one another: FZD2, WNT8A [PMID 14734786].
Found in complexes with one another: FZD2, WNT8B [PMID 14734786].
Found in complexes with one another: FZD2, WNT9A [PMID 14734786].
Found in complexes with one another: FZD2, WNT9B [PMID 14734786].
Found in complexes with one another: FZD3, WNT1 [PMID 14734786].
Found in complexes with one another: FZD3, WNT10A [PMID 14734786].
Found in complexes with one another: FZD3, WNT10B [PMID 14734786].
Found in complexes with one another: FZD3, WNT16 [PMID 14734786].
Found in complexes with one another: FZD3, WNT2 [PMID 14734786].
Found in complexes with one another: FZD3, WNT2B [PMID 14734786].
Found in complexes with one another: FZD3, WNT3 [PMID 14734786].
Found in complexes with one another: FZD3, WNT3A [PMID 14734786].
Found in complexes with one another: FZD3, WNT4 [PMID 14734786].
Found in complexes with one another: FZD3, WNT5A [PMID 14734786].
Found in complexes with one another: FZD3, WNT5B [PMID 14734786].
Found in complexes with one another: FZD3, WNT6 [PMID 14734786].
Found in complexes with one another: FZD3, WNT7A [PMID 14734786].
Found in complexes with one another: FZD3, WNT7B [PMID 14734786].
Found in complexes with one another: FZD3, WNT8A [PMID 14734786].
Found in complexes with one another: FZD3, WNT8B [PMID 14734786].
Found in complexes with one another: FZD3, WNT9A [PMID 14734786].
Found in complexes with one another: FZD3, WNT9B [PMID 14734786].
Found in complexes with one another: FZD4, WNT1 [PMID 14734786].
Found in complexes with one another: FZD4, WNT10A [PMID 14734786].
Found in complexes with one another: FZD4, WNT10B [PMID 14734786].
Found in complexes with one another: FZD4, WNT11 [PMID 14734786].
Found in complexes with one another: FZD4, WNT2 [PMID 14734786].
Found in complexes with one another: FZD4, WNT2B [PMID 14734786].
Found in complexes with one another: FZD4, WNT3 [PMID 14734786].
Found in complexes with one another: FZD4, WNT3A [PMID 14734786].
Found in complexes with one another: FZD4, WNT4 [PMID 14734786].
Found in complexes with one another: FZD4, WNT5A [PMID 14734786].
Found in complexes with one another: FZD4, WNT5B [PMID 14734786].
Found in complexes with one another: FZD4, WNT6 [PMID 14734786].
Found in complexes with one another: FZD4, WNT7A [PMID 14734786].
Found in complexes with one another: FZD4, WNT7B [PMID 14734786].
Found in complexes with one another: FZD4, WNT8A [PMID 14734786].
Found in complexes with one another: FZD4, WNT8B [PMID 14734786].
Found in complexes with one another: FZD4, WNT9A [PMID 14734786].
Found in complexes with one another: FZD4, WNT9B [PMID 14734786].
Found in complexes with one another: FZD5, WNT1 [PMID 14734786].
Found in complexes with one another: FZD5, WNT10A [PMID 14734786].
Found in complexes with one another: FZD5, WNT10B [PMID 14734786].
Found in complexes with one another: FZD5, WNT11 [PMID 14734786].
Found in complexes with one another: FZD5, WNT16 [PMID 14734786].
Found in complexes with one another: FZD5, WNT2B [PMID 14734786].
Found in complexes with one another: FZD5, WNT3 [PMID 14734786].
Found in complexes with one another: FZD5, WNT3A [PMID 14734786].
Found in complexes with one another: FZD5, WNT4 [PMID 14734786].
Found in complexes with one another: FZD5, WNT5A [PMID 14734786].
Found in complexes with one another: FZD5, WNT5B [PMID 14734786].
Found in complexes with one another: FZD5, WNT6 [PMID 14734786].
Found in complexes with one another: FZD5, WNT7A [PMID 14734786].
Found in complexes with one another: FZD5, WNT7B [PMID 14734786].
Found in complexes with one another: FZD5, WNT8A [PMID 14734786].
Found in complexes with one another: FZD5, WNT8B [PMID 14734786].
Found in complexes with one another: FZD5, WNT9A [PMID 14734786].
Found in complexes with one another: FZD5, WNT9B [PMID 14734786].
Found in complexes with one another: FZD6, WNT1 [PMID 14734786].
Found in complexes with one another: FZD6, WNT10A [PMID 14734786].
Found in complexes with one another: FZD6, WNT10B [PMID 14734786].
Found in complexes with one another: FZD6, WNT11 [PMID 14734786].
Found in complexes with one another: FZD6, WNT16 [PMID 14734786].
Found in complexes with one another: FZD6, WNT2 [PMID 14734786].
Found in complexes with one another: FZD6, WNT3 [PMID 14734786].
Found in complexes with one another: FZD6, WNT3A [PMID 14734786].
Found in complexes with one another: FZD6, WNT4 [PMID 14734786].
Found in complexes with one another: FZD6, WNT5A [PMID 14734786].
Found in complexes with one another: FZD6, WNT5B [PMID 14734786].
Found in complexes with one another: FZD6, WNT6 [PMID 14734786].
Found in complexes with one another: FZD6, WNT7A [PMID 14734786].
Found in complexes with one another: FZD6, WNT7B [PMID 14734786].
Found in complexes with one another: FZD6, WNT8A [PMID 14734786].
Found in complexes with one another: FZD6, WNT8B [PMID 14734786].
Found in complexes with one another: FZD6, WNT9A [PMID 14734786].
Found in complexes with one another: FZD6, WNT9B [PMID 14734786].
Found in complexes with one another: FZD7, WNT1 [PMID 14734786].
Found in complexes with one another: FZD7, WNT10A [PMID 14734786].
Found in complexes with one another: FZD7, WNT10B [PMID 14734786].
Found in complexes with one another: FZD7, WNT11 [PMID 14734786].
Found in complexes with one another: FZD7, WNT16 [PMID 14734786].
Found in complexes with one another: FZD7, WNT2 [PMID 14734786].
Found in complexes with one another: FZD7, WNT2B [PMID 14734786].
Found in complexes with one another: FZD7, WNT3A [PMID 14734786].
Found in complexes with one another: FZD7, WNT4 [PMID 14734786].
Found in complexes with one another: FZD7, WNT5A [PMID 14734786].
Found in complexes with one another: FZD7, WNT5B [PMID 14734786].
Found in complexes with one another: FZD7, WNT6 [PMID 14734786].
Found in complexes with one another: FZD7, WNT7A [PMID 14734786].
Found in complexes with one another: FZD7, WNT7B [PMID 14734786].
Found in complexes with one another: FZD7, WNT8A [PMID 14734786].
Found in complexes with one another: FZD7, WNT8B [PMID 14734786].
Found in complexes with one another: FZD7, WNT9A [PMID 14734786].
Found in complexes with one another: FZD7, WNT9B [PMID 14734786].
Found in complexes with one another: FZD8, WNT1 [PMID 14734786].
Found in complexes with one another: FZD8, WNT10A [PMID 14734786].
Found in complexes with one another: FZD8, WNT10B [PMID 14734786].
Found in complexes with one another: FZD8, WNT11 [PMID 14734786].
Found in complexes with one another: FZD8, WNT16 [PMID 14734786].
Found in complexes with one another: FZD8, WNT2 [PMID 14734786].
Found in complexes with one another: FZD8, WNT2B [PMID 14734786].
Found in complexes with one another: FZD8, WNT3 [PMID 14734786].
Found in complexes with one another: FZD8, WNT4 [PMID 14734786].
Found in complexes with one another: FZD8, WNT5A [PMID 14734786].
Found in complexes with one another: FZD8, WNT5B [PMID 14734786].
Found in complexes with one another: FZD8, WNT6 [PMID 14734786].
Found in complexes with one another: FZD8, WNT7A [PMID 14734786].
Found in complexes with one another: FZD8, WNT7B [PMID 14734786].
Found in complexes with one another: FZD8, WNT8A [PMID 14734786].
Found in complexes with one another: FZD8, WNT8B [PMID 14734786].
Found in complexes with one another: FZD8, WNT9A [PMID 14734786].
Found in complexes with one another: FZD8, WNT9B [PMID 14734786].
Found in complexes with one another: FZD9, WNT1 [PMID 14734786].
Found in complexes with one another: FZD9, WNT10A [PMID 14734786].
Found in complexes with one another: FZD9, WNT10B [PMID 14734786].
Found in complexes with one another: FZD9, WNT11 [PMID 14734786].
Found in complexes with one another: FZD9, WNT16 [PMID 14734786].
Found in complexes with one another: FZD9, WNT2 [PMID 14734786].
Found in complexes with one another: FZD9, WNT2B [PMID 14734786].
Found in complexes with one another: FZD9, WNT3 [PMID 14734786].
Found in complexes with one another: FZD9, WNT3A [PMID 14734786].
Found in complexes with one another: FZD9, WNT5A [PMID 14734786].
Found in complexes with one another: FZD9, WNT5B [PMID 14734786].
Found in complexes with one another: FZD9, WNT6 [PMID 14734786].
Found in complexes with one another: FZD9, WNT7A [PMID 14734786].
Found in complexes with one another: FZD9, WNT7B [PMID 14734786].
Found in complexes with one another: FZD9, WNT8A [PMID 14734786].
Found in complexes with one another: FZD9, WNT8B [PMID 14734786].
Found in complexes with one another: FZD9, WNT9A [PMID 14734786].
Found in complexes with one another: FZD9, WNT9B [PMID 14734786].
Found in complexes with one another: BCL9, CTNNB1, LEF1, PYGO1 [PMID 11212302, 11751639, 14681455, 17113388, 19136966, 21075118 and 2 more].
Found in complexes with one another: BCL9, CTNNB1, PYGO2, TCF7.
Found in complexes with one another: CTNNB1, SMAD4, TCF7L1.
Found in complexes with one another: CTNNB1, SMARCA4, TCF7L2 [PMID 17072303, 22699938].
Found in complexes with one another: CREBBP, CTNNB1 [PMID 15782138].
Found in complexes with one another: CTNNB1, EP300 [PMID 15782138, 26841870].
Found in complexes with one another: LEF1, PYGO2.
Found in complexes with one another: LEF1, SMAD4.
Found in complexes with one another: LEF1, SMARCA4.
Found in complexes with one another: LEF1, TLE1.
Found in complexes with one another: LEF1, TLE2.
Found in complexes with one another: LEF1, TLE3.
Found in complexes with one another: LEF1, TLE4.
Found in complexes with one another: PYGO1, TCF7.
Found in complexes with one another: SMAD4, TCF7.
Found in complexes with one another: SMARCA4, TCF7.
Found in complexes with one another: TCF7, TLE1.
Found in complexes with one another: TCF7, TLE2.
Found in complexes with one another: TCF7, TLE3.
Found in complexes with one another: TCF7, TLE4.
Found in complexes with one another: BCL9, PYGO1, TCF7L1.
Found in complexes with one another: PYGO2, TCF7L1.
Found in complexes with one another: SMARCA4, TCF7L1.
Found in complexes with one another: TCF7L1, TLE1.
Found in complexes with one another: TCF7L1, TLE2.
Found in complexes with one another: TCF7L1, TLE3.
Found in complexes with one another: TCF7L1, TLE4.
Found in complexes with one another: BCL9, PYGO1, TCF7L2.
Found in complexes with one another: PYGO2, TCF7L2.
Found in complexes with one another: SMAD4, TCF7L2.
Found in complexes with one another: TCF7L2, TLE1.
Found in complexes with one another: TCF7L2, TLE2.
Found in complexes with one another: TCF7L2, TLE3.
Found in complexes with one another: TCF7L2, TLE4.

Genes (47): BCL9, CREBBP, CTNNB1, EP300, FZD1, FZD10, FZD2, FZD3, FZD4, FZD5, FZD6, FZD7, FZD8, FZD9, LEF1, LRP5, LRP6, PYGO1, PYGO2, SMAD4, SMARCA4, TCF7, TCF7L1, TCF7L2, TLE1, TLE2, TLE3, TLE4, WNT1, WNT10A, WNT10B, WNT11, WNT16, WNT2, WNT2B, WNT3, WNT3A, WNT4, WNT5A, WNT5B, WNT6, WNT7A, WNT7B, WNT8A, WNT8B, WNT9A, WNT9B

Pathway: Signaling with Wnt (Canonical) ( Mammalian Wnt signaling pathway Diagram )